Relations of Homo sapiens RPS6KA3 in PhosphoSitePlus, through Pathway Commons

RPS6KA3 changes the state of CREB1 [PMID 1545823, 2052361, 2573431, 7551568, 7608156, 7798217 and 138 more].
RPS6KA3 controls phosphorylation of ATF4 [PMID 15109498, 22052162, 23749302, 23975372]; BAD [PMID 10558990, 10611223, 10926925, 10976111, 11020382, 11085518 and 125 more]; CASP8 [PMID 21183680]; CIC [PMID 18669648, 20068231, 20363803, 21087211, 21712546, 21983960 and 19 more]; CREB1 [PMID 1545823, 2052361, 2573431, 7551568, 7608156, 7798217 and 137 more]; DAPK1 [PMID 16213824, 21406692, 21983960, 24719451, 27251275, 31116076]; EIF2AK2 [PMID 9528799, 11337501, 15880455, 17404396, 32690681, 32801355 and 6 more]; EIF2S1 [PMID 3352609, 7622470, 7641700, 9930704, 11432733, 11513750 and 85 more]; EPHA2 [PMID 17192257, 18578522, 18691976, 19369195, 19415658, 19573808 and 46 more]; ESR1 [PMID 7838153, 9337862, 9528769, 10949034, 11108261, 11139588 and 40 more]; FGFR1 [PMID 24141780]; FOXN2 [PMID 29396548]; GSK3A [PMID 10716737, 11035810, 11085518, 11254732, 11289110, 11331582 and 92 more]; GSK3B [PMID 7980435, 8985174, 9722592, 10716737, 11035810, 11254732 and 341 more]; H2AX [PMID 21224359, 33574926]; H2BC3 [PMID 10617636, 19804365, 21646345]; H3C1 [PMID 6281254, 10856237, 10911985, 10949293, 11314006, 11784863 and 165 more]; H3C10 [PMID 6281254, 10856237, 10911985, 10949293, 11314006, 11784863 and 165 more]; H3C11 [PMID 6281254, 10856237, 10911985, 10949293, 11314006, 11784863 and 165 more]; H3C12 [PMID 6281254, 10856237, 10911985, 10949293, 11314006, 11784863 and 165 more]; H3C2 [PMID 6281254, 10856237, 10911985, 10949293, 11314006, 11784863 and 165 more]; H3C3 [PMID 6281254, 10856237, 10911985, 10949293, 11314006, 11784863 and 165 more]; H3C4 [PMID 6281254, 10856237, 10911985, 10949293, 11314006, 11784863 and 165 more]; H3C6 [PMID 6281254, 10856237, 10911985, 10949293, 11314006, 11784863 and 165 more]; H3C7 [PMID 6281254, 10856237, 10911985, 10949293, 11314006, 11784863 and 165 more].
RPS6KA3 controls phosphorylation of H3C8 [PMID 6281254, 10856237, 10911985, 10949293, 11314006, 11784863 and 165 more]; KCNK3 [PMID 18516069, 21357689, 21838752]; LCP1 [PMID 10446213, 16625055, 16636079, 17294403, 18452278, 19367720 and 33 more]; MAP3K5 [PMID 11154276, 12697749, 14500571, 15242986, 15558056, 15782121 and 10 more]; MYL12A [PMID 7836446, 8530442, 9651368, 9786863, 10944522, 11062269 and 49 more]; NFATC4 [PMID 15657420, 17213202, 21712546, 21983960, 22424773, 22617229 and 8 more]; NFKBIA [PMID 7479976, 7739562, 7796813, 7878466, 8550590, 8649784 and 109 more]; PPP1R3A [PMID 10748124, 19764811, 22673903]; RANBP3 [PMID 17525332, 18280241, 18669648, 19276368, 19351860, 19413330 and 15 more]; RELA [PMID 9660950, 11027313, 11931769, 12230568, 12628924, 15516339 and 51 more]; RIOK2 [PMID 19369195, 21659604, 23749302, 34125833]; RPS6 [PMID 1737763, 1939282, 3403539, 6698958, 10748124, 11513750 and 217 more]; RRN3 [PMID 12620228, 15558034, 18498750, 21098478, 22115753, 22617229 and 3 more]; SLC9A3 [PMID 25855080]; SPRED2 [PMID 23312004, 37149146]; STAT3 [PMID 7543024, 9153303, 9305919, 10521505, 10542198, 10660304 and 183 more]; STMN1 [PMID 7775478, 7925472, 8125092, 8245003, 9271428, 9686569 and 84 more]; TBX21 [PMID 27251275, 29133416]; TH [PMID 1680128, 7901013, 9553069, 9920892, 11359875, 12421349 and 12 more]; TINF2 [PMID 18669648, 19276368, 20068231, 21406692, 21712546, 21983960 and 9 more]; VGLL1 [PMID 33069758]; WWC1 [PMID 15302935, 18669648, 19276368, 20068231, 20071362, 20736484 and 13 more]; YBX1 [PMID 15806160, 17704806, 18452278, 18669648, 19036157, 19415658 and 36 more].
RPS6KA3 has its phosphorylation controlled by AKT1 [PMID 19369195, 33574926, 36566564]; AKT2 [PMID 36566564]; AKT3 [PMID 36566564]; FGFR3 [PMID 16946300, 17785202, 18156174, 22115753, 23012246, 25014166]; FYN [PMID 12601080, 16946300, 17785202, 18156174, 19276368, 19362540 and 6 more]; MAPK1 [PMID 9430688, 10856237, 12832467, 16626623, 16946300, 17785202 and 4 more]; MAPKAPK2 [PMID 10980595, 12805238, 15206906, 17785202, 18156174, 18691976 and 17 more]; SRC [PMID 12601080, 16946300, 17785202, 18156174, 19276368, 19362540 and 6 more].